doxorubicin-iron complex
Rattus norvegicus, Comparative Toxicogenomics Database, MeSH C041415

Effects on cell and tissue processes:
- Butylated Hydroxytoluene inhibits the reaction [doxorubicin-iron complex results in increased membrane lipid catabolic process], in Heart, Mitochondria (PMID 7841943)
- doxorubicin-iron complex results in increased membrane lipid catabolic process, in Heart, Mitochondria (PMID 7841943)
- doxorubicin-iron complex results in increased membrane lipid catabolic process (PMID 1966787)
- Razoxane analog inhibits the reaction [doxorubicin-iron complex results in increased membrane lipid catabolic process] (PMID 1966787)
